MPP6 (SGD:S000005307)
Organism: Saccharomyces cerevisiae S288C
Type: Gene Ontology causal activity model

Annotated activities:
- MPP6 acts in nuclear mRNA surveillance of mRNA 3'-end processing [genetic interaction: PMID 18591258]
- MPP6 acts in exonucleolytic trimming to generate mature 3'-end of 5.8S rRNA from tricistronic rRNA transcript (SSU-rRNA, 5.8S rRNA, LSU-rRNA) [mutant phenotype: PMID 18591258]
- MPP6 acts in nuclear polyadenylation-dependent rRNA catabolic process [genetic interaction: PMID 18591258]
- MPP6 acts in nuclear polyadenylation-dependent CUT catabolic process [genetic interaction: PMID 18591258]
- MPP6 acts in nuclear mRNA surveillance of spliceosomal pre-mRNA splicing [genetic interaction: PMID 18591258]
- MPP6 has poly(U) RNA binding [direct assay: PMID 18591258]
- MPP6 has protein binding; input NRD1 [physical interaction: PMID 27076633]
- MPP6 has protein-containing complex binding; input TRAMP complex [direct assay: PMID 18591258]
- MPP6 has protein-containing complex binding; input nuclear exosome (RNase complex) [direct assay: PMID 19046973]
Other statements:
- MPP6 (located in cytosol) [direct assay: PMID 22932476]
- MPP6 (located in nucleus) [high throughput direct assay: PMID 14562095]
- nuclear exosome (RNase complex)